Kinetic measurements of one enzymatic reaction
Escherichia coli: deoxyribodipyrimidine photo-lyase (EC 4.1.99.3), phrB (P00914). Source: Assay method for Escherichia coli photolyase activity using single-strand cis-syn cyclobutane pyrimidine dimer DNA as substrate (PMID 15158485).
  forward direction; rate law Michaelis-Menten; pH 7, 25 °C; kcat 0.47 s^-1, Vmax 1.75e-10 M s^-1, concentration(cis-syn Cyclobutadipyrimidine) 0 to 2e-06 M, Km(cis-syn Cyclobutadipyrimidine) 1e-07 M

Reaction: cis-syn Cyclobutadipyrimidine <-> Pyrimidine residues (in DNA) (SABIO-RK)